A pathway in Bos taurus.

Interactions (the order is not curated; it follows the arrows of the diagram):
1. SORBS1 is linked to VCL
2. ZYX is linked to VASP
3. TNS1 is linked to VCL
4. ITGB is linked to ACTN
5. ITGB is linked to TLN1
6. ITGB is linked to (CAV2, CAV3, CAV1)
7. ITGB is linked to SHC1
8. TLN1 is linked to PTK2
9. TLN1 is linked to CAPNS1
10. PTK2 -> BCAR1
11. PTK2 -> PIK3R2
12. BCAR1 -> CRK
13. CRK -> RAPGEF1
14. RAPGEF1 -> MAPK10 (catalysed by (RAP1A, RAP1B))
15. MAPK10 -> cell maintenance (dashed line)
16. CDC42 -> PAK
17. PAK -> MAPK10
18. PAK is linked to ARHGEF7
19. PXN -> BCAR1
20. PXN -> GIT2
21. PXN is linked to PTK2
22. GIT2 -> ARHGEF7
23. RAC2 -> PAK
24. RAC2 -> cell motility (dashed line)
25. CAPN -> SRC
26. SRC -> PTK2
27. PTK2 -> MEK
28. MEK -> ERK
29. ERK -> MYLK2
30. ERK -> cell proliferation (dashed line)
31. MYLK2 -> MYO
32. MYO is linked to F-actin
33. (PIK3R2, p110) -> [Phosphatidylinositol signaling system]
34. (PIK3R2, p110) -> (AKT3, AKT2, AKT1)
35. [Phosphatidylinositol signaling system] -> (VAV3, VAV2)
36. [Phosphatidylinositol signaling system] -> PDPK1
37. PDPK1 -> (AKT3, AKT2, AKT1)
38. (AKT3, AKT2, AKT1) -> cell maintenance (dashed line)
39. bta-mir-34c -> CAV1 (PMID 19461653)
40. RHO -> PI5K
41. RHO -> MYPN (catalysed by (ROCK1, ROCK2))
42. PI5K -> [Phosphatidylinositol signaling system]
43. MYPN -> MYO
44. GRB2 -> SOS1
45. SOS1 -> HRAS
46. HRAS -> RAF
47. RAF -> MEK

Also drawn, without a connecting line: DOCK1; SRC; CSK; RAC1; ILK; RAC3; SHC3; FYN; RAF1; MAP2K1; MAPK1; BRAF; MAP2K2; MAPK4; ARAF; MAP2K3; MAPK6; MAP2K5; MAPK7; MAP2K6; MAPK12; ITGA1; ITGA7; ITGAE; ITGB1; ITGB7; SEPP1; PAK1; CAPN1; CAPN7; ITGA2; ITGA8; ITGAD; ITGB2; ITGB8; PAK2; CAPN2; CAPN9; ITGA3; ITGA9; ITGAL; INTB3 (ITGB3); PAK3; CAPN3; CAPN10; ITGA4; ITGA10; ITGAM; ITGB4; PAK4; CAPN5; CAPN11; ITGA5; ITGA11; ITGAV; ITGB5; PAK6; CAPN6; ITGA6; ITGA2B; ITGAX; ITGB6

Genes and proteins (98): ITGA4, ILK, PTK2, ITGB3, ITGAE, SOS1, ZYX, RAP1A, ITGAM, CRK, ITGA7, bta-mir-34c, ITGB7, MYPN, CAPN5, ITGAD, ROCK1, ITGAV, ITGA3, VCL, RAPGEF1, ITGA2B, CAPN6, RAC2, PXN, PAK6, MAP2K1, BCAR1, ITGB4, ITGB8, PDPK1, CAPN3, SRC, DOCK1, VAV3, BRAF, CAV2, ITGAL, ARAF, CAPN11, CAPN10, ITGA1, FYN, MAPK10, CSK, CAV3, RHO, HRAS, MAPK7, CAV1, ITGB6, MAPK6, SHC1, ITGB1, CAPN2, AKT3, MAP2K2, PIK3R2, ITGA9, TNS1, CAPN7, ITGA5, ITGA10, RAF1, VAV2, CDC42, MAP2K5, CAPNS1, ITGB2, PAK2, MAP2K3, MAPK1, SORBS1, RAP1B, MAP2K6, PAK3, ITGA2, AKT2, CAPN1, RAC1, ROCK2, GIT2, VASP, ITGA6, PAK1, AKT1, GRB2, ITGB5, ITGA8, ITGA11, ARHGEF7, MYLK2, PAK4, MAPK4, MAPK12, RAC3, TLN1, SHC3

This is the pathway: Integrin-mediated cell adhesion
Organism: Bos taurus. WikiPathways WP1069.
This pathway was inferred from Homo sapiens pathway WP185 with a 92.0% conversion rate.
Classified as: integrin mediated signaling pathway

Integrins are receptors that mediate attachment between a cell and the tissues surrounding it, which may be other cells or the extracellular matrix (ECM). They also play a role in cell signaling and thereby define cellular shape, mobility, and regulate the cell cycle.

Source: Wikipedia

Linked pathways: Phosphatidylinositol signaling system
Diagram labels: C3G; p130 Cas; ITGA; ECM; F-actin; PI3K; Integrin alpha; Integrin beta; CAPN; PAK
Notes on components:
- CAPN9: CAPN9; calpain 9 (nCL-4) [EC:3.4.22.17
- ILK: ILK; integrin-linked kinase [EC:2.7.1.-]
- PTK2: PTK2; PTK2 protein tyrosine kinase 2 [EC:2.7.1.112
- SOS1: SOS1; son of sevenless homolog 1 (Drosophila)
- RAP1A: RAP1A; RAP1A member of RAS oncogene family
- CRK: CRK; v-crk sarcoma virus CT10 oncogene homolog (avian
- CAPN5: CAPN5; calpain
- SEPP1: SEPP1; selenoprotein P plasma
- ROCK1: ROCK1; Rho-associated coiled-coil containing protein kinase
- VCL: VCL; vinculin
- RAPGEF1: GRF2; guanine nucleotide-releasing factor 2 (specific for crk proto-oncogene
- CAPN6: CAPN6; calpain 6 [EC:3.4.22.17]
- RAC2: RAC2; ras-related C3 botulinum toxin substrate 2 (rho family small GTP binding protein Rac2)
- PXN: PXN; paxillin
- PAK6: PAK6; p21(CDKN1A)-activated kinase
- MAP2K1: MAP2K1; mitogen-activated protein kinase kinase 1 [EC:2.7.1.-]
- BCAR1: BCAR1; breast cancer anti-estrogen resistance 1
- PDPK1: PDPK1; 3-phosphoinositide dependent protein kinase-1 [EC:2.7.1.37]
- CAPN3: CAPN3; calpain 3 (p94) [EC:3.4.22.17]
- SRC: SRC; v-src sarcoma (Schmidt-Ruppin A-2) viral oncogene homolog (avian) [EC:2.7.1.112]
- DOCK1: DOCK1; dedicator of cyto-kinesis
- VAV3: VAV3; vav 3 oncogene
- BRAF: BRAF; v-raf murine sarcoma viral oncogene homolog B1 [EC:2.7.1.-]
- CAV2: CAV2; caveolin 2
- ARAF: ARAF1; v-raf murine sarcoma 3611 viral oncogene homolog 1 [EC:2.7.1.-]
- CAPN11: CAPN11; calpain 11 [EC:3.4.22.17]
- CAPN10: CAPN10; calpain 10 [EC:3.4.22.17
- FYN: FYN; FYN oncogene related to SRC FGR YES [EC:2.7.1.112]
- CSK: CSK; c-src tyrosine kinase [EC:2.7.1.112]
- CAV3: CAV3; caveolin 3
- RHO: RHO; rhodopsin (opsin 2 rod pigment) (retinitis pigmentosa 4 autosomal dominant)
- MAPK7: MAPK7; mitogen-activated protein kinase 7 [EC:2.7.1.-
- CAV1: CAV1; caveolin 1 caveolae protein 22kD
- MAPK6: MAPK6; mitogen-activated protein kinase 6 [EC:2.7.1.-]
- SHC1: SHC1; SHC (Src homology 2 domain containing) transforming protein 1
- CAPN2: CAPN2; calpain 2 (m/II) large subunit [EC:3.4.22.17]
- AKT3: AKT3; v-akt murine thymoma viral oncogene homolog 3 (protein kinase B gamma) [EC:2.7.1.-]
- MAP2K2: MAP2K2; mitogen-activated protein kinase kinase 2 [EC:2.7.1.-]
- PIK3R2: PIK3R2; phosphoinositide-3-kinase regulatory subunit polypeptide 2 (p85 beta)
- CAPN7: CAPN7; calpain 7 [EC:3.4.22.17
- RAF1: RAF1; v-raf-1 murine leukemia viral oncogene homolog 1 [EC:2.7.1.-]
- VAV2: VAV2; vav 2 oncogene
- CDC42: CDC42; cell division cycle 42 (GTP binding protein 25kD)
- MAP2K5: MAP2K5; mitogen-activated protein kinase kinase 5 [EC:2.7.1.-]
- CAPNS1: CAPNS1; calpain small subunit 1 [EC:3.4.22.17]
- PAK2: PAK2; p21 (CDKN1A)-activated kinase 2 [EC:2.7.1.-]
- MAP2K3: MAP2K3; mitogen-activated protein kinase kinase 3 [EC:2.7.1.-]
- MAPK1: MAPK1; mitogen-activated protein kinase 1 [EC:2.7.1.-]
- SORBS1: SH3D5; SH3-domain protein 5 (ponsin
- RAP1B: RAP1B; RAP1B member of RAS oncogene family
- MAP2K6: MAP2K6; mitogen-activated protein kinase kinase 6 [EC:2.7.1.-
- PAK3: PAK3; p21 (CDKN1A)-activated kinase 3 [EC:2.7.1.-]
- AKT2: AKT2; v-akt murine thymoma viral oncogene homolog 2 [EC:2.7.1.-]
- CAPN1: CAPN1; calpain 1 (mu/I) large subunit [EC:3.4.22.17]
- RAC1: RAC1; ras-related C3 botulinum toxin substrate 1 (rho family small GTP binding protein Rac1)
- ROCK2: ROCK2; Rho-associated coiled-coil containing protein kinase
- GIT2: GIT2; G protein-coupled receptor kinase-interactor 2
- VASP: VASP; vasodilator-stimulated phosphoprotein
- PAK1: PAK1; p21/Cdc42/Rac1-activated kinase 1 (STE20 homolog yeast) [EC:2.7.1.-]
- AKT1: AKT1; v-akt murine thymoma viral oncogene homolog 1 [EC:2.7.1.-]
- GRB2: GRB2; growth factor receptor-bound protein 2
- ARHGEF7: ARHGEF7; Rho guanine nucleotide exchange factor (GEF) 7
- MYLK2: MYLK2; myosin light chain kinase 2 skeletal muscle [EC:2.7.1.117
- PAK4: PAK4; p21(CDKN1A)-activated kinase 4 [EC:2.7.1.-]
- MAPK4: MAPK4; mitogen-activated protein kinase 4 [EC:2.7.1.-]
- MAPK12: MAPK12; mitogen-activated protein kinase 12 [EC:2.7.1.-]
- RAC3: RAC3; ras-related C3 botulinum toxin substrate 3 (rho family small GTP binding protein Rac3)
- TLN1: TLN1; talin 1
- SHC3: SHC3; neuronal Sh
References:
- Sepulveda JL et al. (2005) Assembly and signaling of adhesion complexes. Curr Top Dev Biol. PMID 16125000
- Hermeking H (2010) The miR-34 family in cancer and apoptosis. Cell Death Differ. PMID 19461653